Left side:
- (3E,5Z)-octadienoyl-CoA [trans-3-cis-5-octadienoyl-CoA(4−)]: CHEBI:85108; formula C29H42N7O17P3S, charge -4; SMILES CC/C=C\C=C\CC(=O)SCCNC(=O)CCNC(=O)[C@H](O)C(C)(C)COP(=O)([O-])OP(=O)([O-])OC[C@H]1O[C@@H](n2cnc3c(N)ncnc32)[C@H](O)[C@@H]1OP(=O)([O-])[O-]
Right side:
- (2E,5Z)-octadienoyl-CoA [(2E,5Z)-octadienoyl-CoA(4−)]: CHEBI:131990; formula C29H42N7O17P3S, charge -4; SMILES CC/C=C\C/C=C/C(=O)SCCNC(=O)CCNC(=O)[C@H](O)C(C)(C)COP(=O)([O-])OP(=O)([O-])OC[C@H]1O[C@@H](n2cnc3c(N)ncnc32)[C@H](O)[C@@H]1OP(=O)([O-])[O-]
Reaction SMILES (left to right): CC/C=C\C=C\CC(=O)SCCNC(=O)CCNC(=O)[C@H](O)C(C)(C)COP(=O)([O-])OP(=O)([O-])OC[C@H]1O[C@@H](N2C=NC3=C2N=CN=C3N)[C@H](O)[C@@H]1OP(=O)([O-])[O-]>>CC/C=C\C/C=C/C(=O)SCCNC(=O)CCNC(=O)[C@H](O)C(C)(C)COP(=O)([O-])OP(=O)([O-])OC[C@H]1O[C@@H](N2C=NC3=C2N=CN=C3N)[C@H](O)[C@@H]1OP(=O)([O-])[O-]
Status: approved, chemically balanced.

Enzymes curated in Swiss-Prot (9 proteins, 6 organisms):
- Rattus norvegicus (Rat): Ehhadh, Peroxisomal bifunctional enzyme (P07896; physiological direction right-to-left; experimental; PMID:11781327); Eci1, Enoyl-CoA delta isomerase 1, mitochondrial (P23965; physiological direction right-to-left; curator inference; PMID:8218206)
- Cavia porcellus (Guinea pig): EHHADH, Peroxisomal bifunctional enzyme (P55100; physiological direction right-to-left; by similarity)
- Danio rerio (Zebrafish) (Brachydanio rerio): ehhadh, Peroxisomal bifunctional enzyme (Q6NYL3; physiological direction right-to-left; by similarity)
- Homo sapiens (Human): ECI1, Enoyl-CoA delta isomerase 1, mitochondrial (P42126; physiological direction left-to-right; curator inference; PMID:26474213, PMID:7818490); EHHADH, Peroxisomal bifunctional enzyme (Q08426; physiological direction right-to-left; by similarity)
- Mus musculus (Mouse): Eci1, Enoyl-CoA delta isomerase 1, mitochondrial (P42125; physiological direction right-to-left; by similarity); Ehhadh, Peroxisomal bifunctional enzyme (Q9DBM2; physiological direction right-to-left; by similarity)
- Pongo abelii (Sumatran orangutan) (Pongo pygmaeus abelii): EHHADH, Peroxisomal bifunctional enzyme (Q5R5M8; physiological direction right-to-left; by similarity)

Literature: PMID:11781327

These participants make up RHEA:49932: (3E,5Z)-octadienoyl-CoA = (2E,5Z)-octadienoyl-CoA
Gene Ontology function: GO:0004165 delta(3)-delta(2)-enoyl-CoA isomerase activity
Specific form of: a (3E)-enoyl-CoA = a 4-saturated (2E)-enoyl-CoA (RHEA:45228)
